14-methyl-3-hydroxy-hexa-decanoyl-ACP (cpd11517) in ModelSEED biochemistry

formula C28H53N2O9PRS, charge -1, mass 625.0

Formed in:
- NADPH + H+ + 14-methyl-3-oxo-hexa-decanoyl-ACP <=> NADP + 14-methyl-3-hydroxy-hexa-decanoyl-ACP (rxn05380, EC 1.1.1.0)
Consumed in:
- 14-methyl-3-hydroxy-hexa-decanoyl-ACP <=> H2O + 14-methyl-trans-hexa-dec-2-enoyl-ACP (rxn05381, EC 4.2.1.0)